Organism: Pseudomonas paraeruginosa (strain DSM 24068 / PA7) (Pseudomonas aeruginosa (strain PA7))

Sub-pathway: (S)-dihydroorotate from bicarbonate
Step 2 of 3: Aspartate carbamoyltransferase catalytic subunit, gene pyrB (PSPA7_0502), UniProt A6UYL2, EC 2.1.3.2
  carbamoyl phosphate + L-aspartate = N-carbamoyl-L-aspartate + phosphate + H(+) [RHEA:20013]
  Evidence for the pathway: by sequence model
Step 3 of 3: Dihydroorotase, gene pyrC (PSPA7_1620), UniProt A6V1R9, EC 3.5.2.3
  (S)-dihydroorotate + H2O = N-carbamoyl-L-aspartate + H(+) [RHEA:24296]
  Cofactors: Zn(2+)
  Evidence for the pathway: by sequence model

Sub-pathway: orotate from (S)-dihydroorotate (quinone route)
Step 1 of 1: Dihydroorotate dehydrogenase (quinone), gene pyrD (PSPA7_2087), UniProt A6V325, EC 1.3.5.2
  (S)-dihydroorotate + a quinone = orotate + a quinol [RHEA:30187]
  Cofactors: FMN
  Location: Cell membrane; Peripheral membrane protein
  Evidence for the pathway: by sequence model

Sub-pathway: UMP from orotate
Step 1 of 2: Orotate phosphoribosyltransferase, gene pyrE (PSPA7_6107), UniProt A6VED8, EC 2.4.2.10
  orotidine 5'-phosphate + diphosphate = orotate + 5-phospho-alpha-D-ribose 1-diphosphate [RHEA:10380]
  Cofactors: Mg(2+)
  Evidence for the pathway: by sequence model
Step 2 of 2: Orotidine 5'-phosphate decarboxylase, gene pyrF (PSPA7_2278), UniProt A6V3L5, EC 4.1.1.23
  orotidine 5'-phosphate + H(+) = UMP + CO2 [RHEA:11596]
  Function: Catalyzes the decarboxylation of orotidine 5'-monophosphate (OMP) to uridine 5'-monophosphate (UMP).
  Evidence for the pathway: by sequence model

Pathway: UMP biosynthesis via de novo pathway (pyrimidine metabolism) in Pseudomonas paraeruginosa (strain DSM 24068 / PA7) (Pseudomonas aeruginosa (strain PA7)).
